Curated chemical-gene interactions, Comparative Toxicogenomics Database
Organism: organism not stated

Effects on cell and tissue processes:
- the compound inhibits the reaction [[[TNFRSF8 protein results in increased protein transmembrane import into intracellular organelle] which binds to and results in increased import of TNFSF8 protein] which affects cellular calcium ion homeostasis], in HeLa Cells, Intracellular Space (PMID 29431186)
- the compound inhibits the reaction [[TNFRSF8 protein results in increased protein transmembrane import into intracellular organelle] which binds to and results in increased import of TNFSF8 protein], in HeLa Cells (PMID 29431186)

Compound: latrunculin A (MeSH C037067)
